GSK3B and BTRC:CUL1-mediated-degradation of NFE2L2

Organism: Homo sapiens
Source: Reactome R-HSA-9762114

Part of: Nuclear events mediated by NFE2L2

In addition to KEAP1:CUL3-mediated degradation in the cytosol, NFE2L2 appears to also be subject to degradation by a BTRC:CUL1 E3 ligase (reviewed in Cuadrado, 2015; Baird and Yamamoto, 2020; Yamamoto et al, 2018). Degradation by the BTRC:CUL1 pathway is mediated by interaction with the NFE2L2 Neh6 domain, and is stimulated by GSK3B-mediated phosphorylation of the Neh6 DSGIS motif. GSK3B-dependent Neh6 phosphorylation is primed by the phosphorylation of a cluster of adjacent serines by unknown kinase(s) (Salazar et al, 2006; Rada et al, 2011; Rada et L, 2012; Rojo et al, 2012; Chen et al, 2017; reviewed in Baird and Yamamoto, 2020). Inhibitory phosphorylation of GSK3B by activated PI3K/AKT signaling relieves BTRC:CUL1-mediated NFE2L2 degradation and provides a biochemical link between activated PI3K signaling and increased NFE2L2 pathway activity (reviewed in Cuadrado, 2015; Baird and Yamamoto, 2020; Yamamoto et al, 2018).
References, PMID: 22751928, 31945188, 32284348, 25937177, 16551619, 21245377, 22142471, 29717933

Steps in order:

(1) GSK3B phosphorylates p-NFE2L2
GSK3B promotes the nuclear, KEAP1-independent degradation of NFE2L2 by the BTRC:CUL1 E3 ligase (reviewed in Baird and Yamamoto, 2020; Yamamoto et al, 2018). In contrast to the KEAP1:CUL3 degradation, which makes use of an NFE2L2 degron in Neh2, the nuclear GSK3B-CUL1 degron of NFE2L2 is located in Neh6. This domain contains a DSGIS motif at residues 334-338 that is phosphorylated in vitro and in vivo by GSK3B to promote NFE2L2 ubiquitination and subsequent degradation (Salazar et al, 2006; Rada et al, 2011; Rada et al, 2012; Rojo et al, 2012; Chowdhry et al, 2013). Inhibitory phosphorylation of GSK3B by active PI3K/AKT signaling abrogates this nuclear degradation of NFE2L2 (Salazar et al, 2006; Rada et al, 2011; Chowdhry et al, 2013; Rojo et al, 2012; reviewed in Baird and Yamamoto, 2020; Yamamoto et al, 2018).
ATP + p-NFE2L2 -> 2 ADP + p-S344, 347 NFE2L2
Location: nucleoplasm
Enzyme or catalyst: GSK3B, protein serine/threonine kinase activity (EC 2.7.11.-)
Where:
  p-NFE2L2 = any of p-S,T-NFE2L2, p-S40-NFE2L2
  p-S,T-NFE2L2: with O-phospho-L-serine, O-phospho-L-threonine
  p-S40-NFE2L2: with O-phospho-L-serine at 40
  p-S344, 347 NFE2L2 = any of p-S344, S347,T-NFE2L2, p-S40, S344, S347- NFE2L2
  p-S344, S347,T-NFE2L2: with O-phospho-L-serine, O-phospho-L-threonine, O-phospho-L-serine at 344, O-phospho-L-serine at 347
  p-S40, S344, S347- NFE2L2: with O-phospho-L-serine at 40, O-phospho-L-serine at 344, O-phospho-L-serine at 347
References, PMID: 22751928, 32284348, 16551619, 21245377, 22964642, 29717933, 22142471
Follows, from another pathway: NRF2 translocates into nucleus (in KEAP1-NFE2L2 pathway)
Followed by: step 2

(2) BTRC binds p-S344, 347 NFE2L2
In response to GSK3B-dependent phosphorylation at, minimally, serine residues 344 and 347, the CUL1:BTRC complex binds to NFE2L2 through the Neh6 domain (Salazar et al, 2006; Rada et al, 2011; Rada et al, 2012; Rojo et al, 2012; reviewed in Baird and Yamamoto, 2020; Yamamoto et al, 2018).
BTRC:SKP1:RBX1:CUL1 + p-S344, 347 NFE2L2 -> BTRC:SKP1:CUL1:RBX1:p-S344, S347 NFE2L2
Location: nucleoplasm
Where:
  BTRC:SKP1:RBX1:CUL1 = complex of CUL1, Skp1, RBX1, BTRC
  BTRC:SKP1:CUL1:RBX1:p-S344, S347 NFE2L2 = complex of BTRC:SKP1:RBX1:CUL1, p-S344, 347 NFE2L2
References, PMID: 22751928, 32284348, 16551619, 21245377, 22142471, 29717933
Followed by: step 3

(3) NFE2L2 is ubiquitinated by BTRC:SKP1:CUL1:RBX1
GSK3-dependent phosphorylation of NFE2L2 promotes its subsequent ubiquitination by a BTRC:CUL1 E3 ligase complex (Salazar et al, 2006; Rada et al, 2011; Rada et al, 2012; Rojo et al, 2012; reviewed in Baird and Yamamoto, 2020; Yamamoto et al, 2018).
BTRC:SKP1:CUL1:RBX1:p-S344, S347 NFE2L2 + 3 Ubiquitin -> BTRC:SKP1:CUL1:RBX1:ub,p-S335, S338 NFE2L2
Location: nucleoplasm
Enzyme or catalyst: BTRC:SKP1:CUL1:RBX1:p-S344, S347 NFE2L2, ubiquitin protein ligase activity (active unit: RBX1) (EC 2.3.2.-)
Where:
  Ubiquitin = any of RPS27A(1-76), UBA52(1-76), UBB(1-76), UBB(77-152), UBB(153-228), UBC(1-76), UBC(77-152), UBC(153-228), UBC(229-304), UBC(305-380), UBC(381-456), UBC(457-532), UBC(533-608), UBC(609-684)
  BTRC:SKP1:CUL1:RBX1:ub,p-S335, S338 NFE2L2 = complex of BTRC:SKP1:RBX1:CUL1, ub,p-S335, 338 NFE2L2
  ub,p-S335, 338 NFE2L2 = any of ub-p-S335, S338,T-NFE2L2, ub-p-S40, S335, S338- NFE2L2
  ub-p-S335, S338,T-NFE2L2: with O-phospho-L-serine, O-phospho-L-threonine, ubiquitinylated lysine
  ub-p-S40, S335, S338- NFE2L2: with O-phospho-L-serine at 40, O-phospho-L-serine at 344, O-phospho-L-serine at 347, ubiquitinylated lysine
References, PMID: 22751928, 32284348, 16551619, 21245377, 22142471, 29717933
Followed by: step 4

(4) Ub,pS335,S338,T NFE2L2 is degraded
After BTRC:CUL1-mediated ubiquitination, NFE2L2 is degraded by the proteasome (Rada et al, 2011; Rada et al, 2012; reviewed in Baird and Yamamoto, 2020; Yamamoto et al, 2018).
BTRC:SKP1:CUL1:RBX1:ub,p-S335, S338 NFE2L2 -> BTRC:SKP1:RBX1:CUL1 + Ubiquitin
Location: nucleoplasm
Enzyme or catalyst: 26S proteasome, endopeptidase activity
Where:
  26S proteasome = complex of 20S CP, 19S regulatory particle
  20S CP = complex of 2 20S CP outer ring, 2 20S CP inner ring
  20S CP outer ring = complex of PSMA4, PSMA2, PSMA6, PSMA7, PSMA1, PSMA3, PSMA5
  20S CP inner ring = complex of PSMB6, PSMB2, PSMB5, PSMB3, PSMB1, PSMB7, PSMB4
  19S regulatory particle = complex of 19S RP base, 19S RP lid
  19S RP base = complex of PSMC2:PSMC1:PSMD2, PSMD1, RPT3:RPT6, RPT5:RPT4, ADRM1
  PSMC2:PSMC1:PSMD2 = complex of PSMD2, RPT1:RPT2
  RPT1:RPT2 = complex of PSMC1, PSMC2
  RPT3:RPT6 = complex of PSMC5, PSMC4
  RPT5:RPT4 = complex of PSMC6, PSMC3
  19S RP lid = complex of PSMD8, LP2
  LP2 = complex of 19S RP LP3, 19S RP Lid Module 1
  19S RP LP3 = complex of SEM1, PSMD3, PSMD6
  19S RP Lid Module 1 = complex of RPN8:RPN5:RPN9:RPN11, PSMD11
  RPN8:RPN5:RPN9:RPN11 = complex of PSMD7, PSMD13, PSMD12, PSMD14
References, PMID: 22751928, 32284348, 21245377, 29717933

Members (42): ADRM1, BTRC, CUL1, GSK3B, NFE2L2, PSMA1, PSMA2, PSMA3, PSMA4, PSMA5, PSMA6, PSMA7, PSMB1, PSMB2, PSMB3, PSMB4, PSMB5, PSMB6, PSMB7, PSMC1, PSMC2, PSMC3, PSMC4, PSMC5, PSMC6, PSMD1, PSMD11, PSMD12, PSMD13, PSMD14, PSMD2, PSMD3, PSMD6, PSMD7, PSMD8, RBX1, RPS27A, SEM1, SKP1, UBA52, UBB, UBC